# lin-3
Organism: Caenorhabditis elegans
Protein name: Protein lin-3

Receptors in cell-cell communication lists:
- let-23 (Receptor tyrosine-protein kinase let-23): listed by Armingol 2022; Canonical RTK-Ras-ERK signaling; membrane-bound; EGF to EGF-R; literature supported